Relations of Homo sapiens USP37 in PhosphoSitePlus, through Pathway Commons

USP37 has its phosphorylation controlled by CDK2 [PMID 21596315, 23749302, 24782546, 25159151, 37955924].